SAA4: innate immunity interactions
Curated in InnateDB. Organism: Homo sapiens.

Complex of 103 interactors (physical association). anti bait coimmunoprecipitation, peripheral blood, PMID 22278372